Organism: Pseudomonas aeruginosa PAO1
Location: Cytoplasmic
General function: biosynthetic process
Specific function: transferase activity, transferring glycosyl groups

Gene Ontology
Function: transferase activity, transferring glycosyl groups
Process: biosynthetic process

Protein: probable glycosyl transferase (PA1389)